Ttll1 (MGI:MGI:2443047)
Organism: Mus musculus
Type: Gene Ontology causal activity model

Annotated activities:
- Ttll1 acts causally upstream of or within protein polyglutamylation (input PR:000050233; output PR:000050232) [direct assay: PMID 29593216]
- Ttll1 acts causally upstream of or within protein polyglutamylation (occurs in cerebellum Purkinje cell layer) [direct assay: PMID 30420556]
- Ttll1 acts causally upstream of or within flagellated sperm motility (occurs in sperm) [mutant phenotype: PMID 20442420]
- Ttll1 acts causally upstream of or within sperm axoneme assembly (occurs in sperm) [mutant phenotype: PMID 20442420]
- Ttll1 acts causally upstream of or within immune response in nasopharyngeal-associated lymphoid tissue (occurs in nasal cavity respiratory epithelium) [mutant phenotype: PMID 29440671]
- Ttll1 acts causally upstream of or within epithelial cilium movement involved in extracellular fluid movement (occurs in nasal cavity epithelium) [mutant phenotype: PMID 20442420]
- Ttll1 acts causally upstream of or within mucociliary clearance (occurs in nose) [mutant phenotype: PMID 29440671]
- Ttll1 acts causally upstream of or within cerebellar Purkinje cell differentiation [genetic interaction: PMID 30420556]
- Ttll1 acts causally upstream of or within epithelial cilium movement involved in extracellular fluid movement (occurs in pharyngo-tympanic tube) [mutant phenotype: PMID 20442420]
- Ttll1 acts causally upstream of or within immune response in nasopharyngeal-associated lymphoid tissue (occurs in nose) [mutant phenotype: PMID 29440671]
- Ttll1 acts causally upstream of or within epithelial cilium movement involved in extracellular fluid movement (occurs in trachea epithelium) [mutant phenotype: PMID 20498047]
- Ttll1 acts causally upstream of or within regulation of blastocyst development [mutant phenotype: PMID 29593216]
- Ttll1 acts causally upstream of or within axoneme assembly (occurs in trachea epithelium) [mutant phenotype: PMID 20498047]
- Ttll1 acts causally upstream of or within mucociliary clearance (occurs in nasal cavity respiratory epithelium) [mutant phenotype: PMID 29440671]
- Ttll1 acts causally upstream of or within protein polyglutamylation [mutant phenotype: PMID 20498047]
- Ttll1 has protein binding; input Tpgs1 [physical interaction: PMID 17360631]
- Ttll1 has tubulin-glutamic acid ligase activity; occurs in cerebellum Purkinje cell layer; occurs in pyramidal neuron [direct assay: PMID 30420556]